Organism: Chromohalobacter israelensis (strain ATCC BAA-138 / DSM 3043 / CIP 106854 / NCIMB 13768 / 1H11) (Chromohalobacter salexigens)

Sub-pathway: XMP from xanthine
Step 1 of 1: Xanthine-guanine phosphoribosyltransferase, gene gpt (Csal_2097), UniProt Q1QVR0, EC 2.4.2.-, 2.4.2.22
  guanine + 5-phospho-alpha-D-ribose 1-diphosphate => GMP + diphosphate [RHEA:25424]
  xanthine + 5-phospho-alpha-D-ribose 1-diphosphate => XMP + diphosphate [RHEA:10800]
  hypoxanthine + 5-phospho-alpha-D-ribose 1-diphosphate => IMP + diphosphate [RHEA:17973]
  Cofactors: Mg(2+)
  Location: Cell inner membrane; Peripheral membrane protein
  Evidence for the pathway: by sequence model

Pathway: XMP biosynthesis via salvage pathway (purine metabolism) in Chromohalobacter israelensis (strain ATCC BAA-138 / DSM 3043 / CIP 106854 / NCIMB 13768 / 1H11) (Chromohalobacter salexigens).
